Organism: Homo sapiens
Source: CORUM
Cell line: HeLa cells
Purification: coimmunoprecipitation; surface plasmon resonance
Reference: PMID 25355947

Subunits (5):
- WASHC1 (WASH complex subunit 1): WASH complex subunit 1
- WASHC2C (WASH complex subunit 2C): WASH complex subunit 2C
- CCDC93 (CCC complex scaffolding subunit CCDC93): Coiled-coil domain-containing protein 93
- VPS35L (VPS35 endosomal protein sorting factor like): VPS35 endosomal protein-sorting factor-like
- CCDC22 (CCC complex scaffolding subunit CCDC22): Coiled-coil domain-containing protein 22

Complex: CCDC22-CCDC93-C16orf62-FAM21-WASH1 complex
Interactions betweenthe WASH complex subunit FAM21, and the carboxyl-terminal ends of CCDC22 and CCDC93 are responsible for CCC complex recruitment to endosomes. Coimmunoprecipitation of endogenous CCC subunits (CCDC22, CCDC93, and C16orf62) with the WASH components (FAM21 and WASH) was noted using HeLa cell lysates. The C-terminus of CCDC93 can make a direct and high-affinity interaction with the N-terminal tail region of FAM21. Since the authors did not specify FAM21, we used isoform FAM21C.
Synonyms: CCC subunits (CCDC22, CCDC93, C16orf62) - WASH components (FAM21,WASH1) complex
Functions: endosome
